Organism: Corynebacterium glutamicum ATCC 13032
Source: CoryneRegNet 7

Activated targets (6):
- ptsG (cg1537): site aaaagtattaccttt, experimental, PMID 18047570
- ptsS (cg2925): experimental, PMID 18047570
- icd (cg0766): site cttggtgtgatcttt, experimental, PMID 24982307
- gapX (cg1069): site aaagatgtgatcatt, experimental, PMID 24982307
- pck (cg3169): experimental, PMID 23873914
- mez (cg3335): site aatgatatgaccatc, experimental, PMID 24982307

Repressed targets (9):
- gnd (cg1643): site attgatcgtacttga and aatggtcacaccttt, experimental, PMID 18047570, 23024346
Operon starting at cg1774
  - tal (cg1776): experimental, PMID 18047570
  - opcA (cg1779): experimental, PMID 18047570
  - tkt (cg1774): experimental, PMID 18047570
  - zwf (cg1778): experimental, PMID 18047570
  - devB (cg1780): experimental, PMID 18047570
- gntV (cg2732): site tatgatagtaccaat, experimental, PMID 18047570
- gntP (cg3216): site tttgatcatactaat, experimental, PMID 18047570
- pyk (cg2291): site acaggtactaccatt, experimental, PMID 24982307

Regulon: cg2783 regulon
